Class: voltage-gated ion channel

Ligands:
Approved drug: halothane (inhibitor, non-selective; human; PMID 25148687)

Target: K2P12.1
Family: Two-pore domain potassium channels  (K2P)
Genes: human KCNK12; mouse Kcnk12; rat Kcnk12